Organism: Homo sapiens
Assembly: Heterodimer

Components:
SNX2 (Sorting nexin-2, UniProt O60749), 1 copy
SNX5 (Sorting nexin-5, UniProt Q9Y5X3), 1 copy

Evidence: biological system reconstruction evidence based on paralogy evidence used in manual assertion (ECO:0005546)
References: PMID 37089068, PMID 38033809, PMID 37322239

Complex: SNX2-SNX5 sorting nexin complex
Complex Portal accession: CPX-8838
Also called: ESCPE-1 complex; SNX-BAR sorting complex for promoting exit 1

Coat complex which is essential for shaping and maintaining endosomal membranes and regulating intracellular trafficking of cargo proteins by self-assembling into helical arrays on the membrane to stabilize and expand the local membrane curvature underlying endosomal tubule formation. Interacts with the Retromer complex (CPX-7842/CPX-7843), promoting tubulation from phosphatidylinositol 3-phosphate (PI3P)-positive endosomes which facilitates the specific transport of retromer-associated cargoes.

Properties: The heterodimer forms an antiparallel dimer of three-helix bundles with a curvature that would fit a circle with a diameter of approximately 32 nm. The C-terminal BAR domain (IPR015404) of both proteins is required for sensing and generating membrane curvature.

Gene Ontology: retromer, tubulation complex (GO:0030905); endosome membrane tubulation (GO:0097750); endosome membrane (GO:0010008); retrograde transport, endosome to Golgi (GO:0042147); phosphatidylinositol-3-phosphate binding (GO:0032266)